N-oleoyldopamine
Rattus norvegicus, Comparative Toxicogenomics Database, MeSH C488796

Interactions in context:
- N-oleoyldopamine binds to and results in increased activity of CNR1 protein (PMID 12569099)
- 3-(4-t-butylphenyl)-N-(2,3-dihydrobenzo(b)(1,4)dioxin-6-yl)acrylamide inhibits the reaction [N-oleoyldopamine promotes the reaction [TRPV1 protein results in increased uptake of Calcium]] (PMID 15615864)
